violaceinate (cpd24297) in ModelSEED biochemistry

formula C21H14N3O4, charge -1, mass 373.0; SMILES O=C([O-])c1[nH]c(-c2c[nH]c3ccc(O)cc23)cc1-c1c(O)[nH]c2ccccc12; InChIKey AVEFAUDTSHGJQO-UHFFFAOYSA-M

Synonyms: violaceinic acid

MetaCyc CPD-14324; ChEBI 90900

Formed in:
- NADPH + O2 + H+ + protoviolaceinate => H2O + NADP + violaceinate (rxn23603, EC 1.14.13.-)
- O2 + H+ + protoviolaceinate + NADH-P-OR-NOP <=> H2O + violaceinate + NAD-P-OR-NOP (rxn41885, EC 1.14.13.224)
- NADH + O2 + H+ + protoviolaceinate => H2O + NAD + violaceinate (rxn52825)
Consumed in:
- O2 + H+ + violaceinate => H2O + CO2 + 2-indolinone, 3-(2-(5-hydroxyindol-3-yl)-5-oxo-2-pyrrolin-4-ylidene)- (rxn23604)